Pathway: riboflavin biosynthesis
Organism: Staphylococcus haemolyticus (strain JCSC1435)

Class: Cofactor biosynthesis

Sub-pathway: 2-hydroxy-3-oxobutyl phosphate from D-ribulose 5-phosphate
Step 1 of 1: Riboflavin biosynthesis protein RibBA, gene ribBA (SH1155), UniProt Q4L7B1, EC 4.1.99.12, 3.5.4.25
  D-ribulose 5-phosphate = (2S)-2-hydroxy-3-oxobutyl phosphate + formate + H(+) [RHEA:18457]
  GTP + 4 H2O = 2,5-diamino-6-hydroxy-4-(5-phosphoribosylamino)-pyrimidine + formate + 2 phosphate + 3 H(+) [RHEA:23704]
  Cofactors: Mg(2+), Mn(2+), Zn(2+)
  Function: Catalyzes the conversion of D-ribulose 5-phosphate to formate and 3,4-dihydroxy-2-butanone 4-phosphate.
  Function: Catalyzes the conversion of GTP to 2,5-diamino-6-ribosylamino-4(3H)-pyrimidinone 5'-phosphate (DARP), formate and pyrophosphate.
  Evidence for the pathway: by sequence model

Sub-pathway: 5-amino-6-(D-ribitylamino)uracil from GTP
Step 1 of 4: Riboflavin biosynthesis protein RibBA, gene ribBA (SH1155), UniProt Q4L7B1, EC 4.1.99.12, 3.5.4.25
  D-ribulose 5-phosphate = (2S)-2-hydroxy-3-oxobutyl phosphate + formate + H(+) [RHEA:18457]
  GTP + 4 H2O = 2,5-diamino-6-hydroxy-4-(5-phosphoribosylamino)-pyrimidine + formate + 2 phosphate + 3 H(+) [RHEA:23704]
  Cofactors: Mg(2+), Mn(2+), Zn(2+)
  Evidence for the pathway: by sequence model

Sub-pathway: riboflavin from 2-hydroxy-3-oxobutyl phosphate and 5-amino-6-(D-ribitylamino)uracil
Step 1 of 2: 6,7-dimethyl-8-ribityllumazine synthase, gene ribH (SH1156), UniProt Q4L7B0, EC 2.5.1.78
  (2S)-2-hydroxy-3-oxobutyl phosphate + 5-amino-6-(D-ribitylamino)uracil = 6,7-dimethyl-8-(1-D-ribityl)lumazine + phosphate + 2 H2O + H(+) [RHEA:26152]
  Function: Catalyzes the formation of 6,7-dimethyl-8-ribityllumazine by condensation of 5-amino-6-(D-ribitylamino)uracil with 3,4-dihydroxy-2-butanone 4-phosphate. This is the penultimate step in the biosynthesis of riboflavin.
  Evidence for the pathway: by sequence model
